N-Acetyl-O-demethylpuromycin
KEGG compound C07031

Properties
Formula: C23H29N7O6
Exact mass: 499.2179
Mol weight: 499.52

Reactions
N-Acetyl-O-demethylpuromycin-5'-phosphate <=> N-Acetyl-O-demethylpuromycin (R05675)
N-Acetyl-O-demethylpuromycin + S-Adenosyl-L-methionine <=> N-Acetylpuromycin + S-Adenosyl-L-homocysteine (R05676, EC 2.1.1.38)

Pathways
Biosynthesis of various antibiotics (map00998)
Metabolic pathways (map01100)
Biosynthesis of secondary metabolites (map01110)

Modules
Puromycin biosynthesis, ATP => puromycin (M00889)

Cross-references
PubChem: 9243
ChEBI: 28682
J-GLOBAL: J2.764.882G
